Guatrypmethine C biosynthetic gene cluster from Streptomyces cinnamoneus DSM 40646 (MIBiG BGC0003020)

Organism: Streptomyces cinnamoneus DSM 40646 (NCBI taxon 53446)
Biosynthetic class: NRPS
Locus: WP_071967254.1, positions 1-244. Evidence linking the locus to the compound: Heterologous expression [doi:10.1021/acscatal.1c04609]
Annotation: completeness complete, quality questionable, entry retired (validation failed).

Compounds
- Guatrypmethine C: C21H18N8O3S, 462.1223 Da; class Tryptophan-derived, Diketopiperazine; SMILES O=C(C1=CC(C(C=CC=C2)=C2N3)(N4C(N=C(N)NC5=O)=C5N=C4)[C@H]3N1C/6=O)NC6=C/CSC; structure evidence: NMR [doi:10.1021/acscatal.1c04609]; Mass spectrometry [doi:10.1021/acscatal.1c04609]

References: doi:10.1021/acscatal.1c04609